Dibromobisphenol A
KEGG compound C13622
Also called: 3,3'-Dibromobisphenol A

Properties:
  Formula: C15H14Br2O2
  Exact mass: 383.9361
  Mol weight: 386.08

Reactions:
  Tribromobisphenol A <=> Dibromobisphenol A + Hydrobromic acid (R06877, EC 1.97.1.-)
  Dibromobisphenol A <=> Monobromobisphenol A + Hydrobromic acid (R06878, EC 1.97.1.-)

Pathways:
  Bisphenol degradation (map00363)
  Microbial metabolism in diverse environments (map01120)

Cross-references:
  CAS: 29426-78-6
  PubChem: 586240
  J-GLOBAL: J642.606I
